Pathway: riboflavin biosynthesis
Organism: Burkholderia pseudomallei (strain 1106a)

Class: Cofactor biosynthesis

Sub-pathway: riboflavin from 2-hydroxy-3-oxobutyl phosphate and 5-amino-6-(D-ribitylamino)uracil
Step 1 of 2: 6,7-dimethyl-8-ribityllumazine synthase, gene ribH (BURPS1106A_3070), UniProt A3NY88, EC 2.5.1.78
  (2S)-2-hydroxy-3-oxobutyl phosphate + 5-amino-6-(D-ribitylamino)uracil = 6,7-dimethyl-8-(1-D-ribityl)lumazine + phosphate + 2 H2O + H(+) [RHEA:26152]
  Function: Catalyzes the formation of 6,7-dimethyl-8-ribityllumazine by condensation of 5-amino-6-(D-ribitylamino)uracil with 3,4-dihydroxy-2-butanone 4-phosphate. This is the penultimate step in the biosynthesis of riboflavin.
  Evidence for the pathway: by sequence model
